Pathway figure: Fibulin-3 is a Novel TGFB pathway Inhibitor in the Breast Cancer Microenvironment
Paper: Fibulin-3 is a Novel TGF-β pathway Inhibitor in the Breast Cancer Microenvironment. Hongyu Tian, et al. Oncogene. 2015 Nov 5;34(45):5635-5647. PMC4589427, Fig. 8
Candidate Homo sapiens genes, from OCR of the figure and alias matching: TGFB2, TGFB3, SMAD4, TGFB1

Caption: (A) TGF-β induces fibulin-3 expression and secretion. Fibulin-3 inhibits TGF-β signaling by interaction with TβRI, blocking complex formation with TβRII and downstream signaling. (B) Fibulin-3 expression decreases during breast cancer progression, with decreased fibulin-3 promoting TGF-β signaling in breast cancer cells and endothelial cells, and in turn promoting EMT, migration, invasion in breast cancer cells and endothelial permeability, collectively promoting metastasis.
